NFAT5 (nuclear factor of activated T-cells 5, tonicity-responsive)
Signalling relations curated in SPIKE. Organism: Homo sapiens.

Member of: NFATs (family)
Upstream: ATM activates (+) NFAT5 by phosphorylation. There might be other kinases that involve in NFAT5 (TONEBP/OREBP) activation [Zhang 2005, PMID 15840767] [Irarrazabal 2004, PMID 15173573]
Upstream: FOS activates (+) the regulation of GBGT1 by NFAT5 by transcription regulation, acting on NFAT5 [Irarrazabal 2008, PMID 18056707]
Upstream: JUN activates (+) the regulation of AKR1B1 by NFAT5 by transcription regulation, acting on NFAT5 [Irarrazabal 2008, PMID 18056707]
Downstream: NFAT5 activates (+) AKR1B1 by transcription regulation [Irarrazabal 2008, PMID 18056707] [Sheikh-Hamad 2004, PMID 15522988]
Downstream: NFAT5 activates (+) SLC6A12 by transcription regulation [Sheikh-Hamad 2004, PMID 15522988]
Downstream: NFAT5 activates (+) SLC5A3 by transcription regulation [Sheikh-Hamad 2004, PMID 15522988]
Downstream: NFAT5 activates (+) GBGT1 by transcription regulation [Irarrazabal 2008, PMID 18056707]
Interacts with: TBC1D4 (Y2H) [PMID 17145710]